NPNT: pathway-derived functional interactions
Reactome functional interaction network. Organism: Homo sapiens.

NPNT acts on and is inhibited (-) by [activation, inhibition] FOXC1, FOXC2, ROBO2, SLIT2.
NPNT is acted on by [expression control] BATF, BCL11A, BCL3, EGR1, IRF4, MEF2A, MEF2C, NFKB1, PAX5, PBX3, POU2F2, RXRA, SP1, SRF, TCF12, USF1, USF2, YY1, ZEB1.
NPNT is functionally linked, without direction, to [same complex, shared input] ITGA8, ITGB1.
NPNT is functionally linked, without direction, to [same reaction] EYA1, HOXA11, HOXC11, HOXD11, PAX2, WNT11.